Electron transport chain (Incomplete pathway)

Organism: Cryptosporidium parvum Iowa II
Source: Library of Apicomplexan Metabolic Pathways (LAMP)

A continuous supply of energy in the form of ATP is essential to the maintenance of life. In most eukaryotes, it is achieved by oxygen-dependent energy production and mitochondrial electron transport chain plays central role in ATP production. In higher eukaryotes, electron transport chain comprises four integral membrane protein complexes namely, NADH:ubiquinone oxidoreductase (complex I), succinate:ubiquinone oxidoreductase (complex II), ubiquinol:cytochrome c oxidoreductase/ cytochrome bc1 complex (complex III) and cytochrome oxidase (complex IV). The electrons are transferred from NADH and succinate to oxygen through these series of enzymatic complexes of the inner mitochondrial membrane and oxygen is reduced to water. This releases energy and generates a proton gradient across mitochondrial membrane by pumping protons into intermembrane space. The energy of oxidation of hydrogen is used to phosphorylate ADP into ATP. This ATP generation is catalysed by ATP synthase complex (complex V).
The conventional NADH:ubiquinone oxidoreductase multiprotein complex is absent in the genomes of Plasmodium falciparum and Toxoplasma gondii and Cryptosporidium species. However, an alternative single gene NAD(P)H dehydrogenase enzyme homologous to the peripheral membrane NADH dehydrogenase in yeast, plants and fungi was identified in P. falciparum genome. These alternative NADH dehydrogenases of mitochondrial membrane are insensitive to rotenone, an inhibitor of complex I [1]. The presence of oxidation of exogenous NADH and its insensitivity to rotenone has been experimentally shown in P. falciparum and Plasmodium yoelii yoelii. This confirms the presence of alternative NADH dehydrogenase in these species [2, 3, 4]. The analysis of Cryptosporidium genomes has showed that they also possess NAD(P)H dehydrogenase which are orthologous to the Plasmodium alternative NAD(P)H dehydrogenase.
The analysis of the genomes of Cryptosporidium parvum and Cryptosporidium hominis showed the absence of succinate dehydrogenase complex II as opposed to Cryptosporidium muris where this complex is present. The complex III and complex IV are absent in the genomes of all three Cryptosporidium species. The absence of any beneficial effect with atovaquone treatment for mice infected with C. parvum suggested the absence of classical electron transport chain [5]. However, another study showed that inhibition of intracellular growth was observed with 20 out of 30 naphthoquinones tested [6]. These Cryptosporidium species possess a single gene alternative ubiquinol oxidase (AOX). The cloning and expression of C. parvum AOX gene and the inhibition of growth with inhibitors SHAM and 8-hydroxyquinoline has confirmed the presence of alternative oxidase function in Cryptosporidium species [7]. The ATP synthase complex is absent in C. parvum and C. hominis except two subunits (F1-alpha and beta subunits. The genes for these subunits are shorter than those of C. muris and are non-functional. The absence of TCA cycle and complete electron transport chain shows that these species are completely dependent on glycolysis for energy generation.

Enzymes:
- Glycerol-3-phosphate dehydrogenase; EC Number: 1.1.1.8; Gene id: cgd2_210
- Alternative oxidase (ubiquinol oxidase); EC Number: 1.10.3.11; Gene id: cgd3_3120
- Malalte:quinone oxidoreductase; EC Number: 1.1.5.4; Gene id: cgd8_380
- NAD(P)H dehydrogenase; EC Number: 1.6.5.3; Gene id: cgd7_1900
- ATP synthase beta chain; EC Number: 3.6.3.14; Gene id: cgd2_1360 (non functional)
- ATP synthase alpha chain; EC Number: 3.6.3.14; Gene id: cgd6_610 (non functional)
